MNXR186462: reaction in the MetaNetX namespace

Reaction: [(Chol-P-GalNAc)-(Chol-P-GalNAc)-(D-Ala-Rib-ol)-P-Glc-AATGal]n-PP-undecaprenol + L-1-PHOSPHATIDYL-GLYCEROL = [(Chol-P-GalNAc)-(Chol-P-GalNAc)-(GalNAc-Rib-ol)-P-Glc-AATGal]n-PP-undecaprenol + 1-Phosphatidyl-2-O-D-Ala-Glycerol
Not balanced or not checked.
Compounds:
- [(Chol-P-GalNAc)-(Chol-P-GalNAc)-(D-Ala-Rib-ol)-P-Glc-AATGal]n-PP-undecaprenol (MNXM163703; metacycM:CPD-19330), C167H297N16O81P8*, charge 0, SMILES [*]O[C@@H]1[C@H](O)[C@@H](NC(C)=O)[C@@H](O[C@H]2[C@@H](O)[C@@H](COP(=O)([O-])OCC[N+](C)(C)C)O[C@@H](OC[C@H](OC(=O)[C@@H](C)[NH3+])[C@H](O)[C@@H](COP(=O)([O-])OC[C@H]3O[C@@H](O[C@H]4[C@@H]([NH3+])[C@@H](C)O[C@H](O[C@@H]5[C@H](O)[C@@H](NC(C)=O)[C@@H](O[C@H]6[C@@H](O)[C@@H](COP(=O)([O-])OCC[N+](C)(C)C)O[C@@H](OC[C@H](OC(=O)[C@@H](C)[NH3+])[C@H](O)[C@@H](COP(=O)([O-])OC[C@H]7O[C@@H](O[C@H]8[C@@H]([NH3+])[C@@H](C)O[C@@H](OP(=O)([O-])OP(=O)([O-])OC/C=C(/C)CC/C=C(/C)CC/C=C(/C)CC/C=C(/C)CC/C=C(/C)CC/C=C(/C)CC/C=C(/C)CC/C=C(/C)CC/C=C(\C)CC/C=C(\C)CCC=C(C)C)[C@@H]8NC(C)=O)[C@H](O)[C@@H](O)[C@@H]7O)O[C@H]7O[C@H](CO)[C@H](O)[C@H](O)[C@H]7NC(C)=O)[C@@H]6NC(C)=O)O[C@@H]5COP(=O)([O-])OCC[N+](C)(C)C)[C@@H]4NC(C)=O)[C@H](O)[C@@H](O)[C@@H]3O)O[C@H]3O[C@H](CO)[C@H](O)[C@H](O)[C@H]3NC(C)=O)[C@@H]2NC(C)=O)O[C@@H]1COP(=O)([O-])OCC[N+](C)(C)C
- L-1-PHOSPHATIDYL-GLYCEROL (MNXM730280; seedM:cpd27340), C8H12O10P*2, charge -1, SMILES [*]C(=O)OC[C@H](COP(=O)([O-])OC[C@@H](O)CO)OC([*])=O
- [(Chol-P-GalNAc)-(Chol-P-GalNAc)-(GalNAc-Rib-ol)-P-Glc-AATGal]n-PP-undecaprenol (MNXM163704; metacycM:CPD-19337), C161H285N14O79P8*, charge -2, SMILES [*]O[C@@H]1[C@H](O)[C@@H](NC(C)=O)[C@@H](O[C@H]2[C@@H](O)[C@@H](COP(=O)([O-])OCC[N+](C)(C)C)O[C@@H](OC[C@H](O)[C@H](O)[C@@H](COP(=O)([O-])OC[C@H]3O[C@@H](O[C@H]4[C@@H]([NH3+])[C@@H](C)O[C@H](O[C@@H]5[C@H](O)[C@@H](NC(C)=O)[C@@H](O[C@H]6[C@@H](O)[C@@H](COP(=O)([O-])OCC[N+](C)(C)C)O[C@@H](OC[C@H](O)[C@H](O)[C@@H](COP(=O)([O-])OC[C@H]7O[C@@H](O[C@H]8[C@@H]([NH3+])[C@@H](C)O[C@@H](OP(=O)([O-])OP(=O)([O-])OC/C=C(/C)CC/C=C(/C)CC/C=C(/C)CC/C=C(/C)CC/C=C(/C)CC/C=C(/C)CC/C=C(/C)CC/C=C(/C)CC/C=C(\C)CC/C=C(\C)CCC=C(C)C)[C@@H]8NC(C)=O)[C@H](O)[C@@H](O)[C@@H]7O)O[C@H]7O[C@H](CO)[C@H](O)[C@H](O)[C@H]7NC(C)=O)[C@@H]6NC(C)=O)O[C@@H]5COP(=O)([O-])OCC[N+](C)(C)C)[C@@H]4NC(C)=O)[C@H](O)[C@@H](O)[C@@H]3O)O[C@H]3O[C@H](CO)[C@H](O)[C@H](O)[C@H]3NC(C)=O)[C@@H]2NC(C)=O)O[C@@H]1COP(=O)([O-])OCC[N+](C)(C)C
- 1-Phosphatidyl-2-O-D-Ala-Glycerol (MNXM744209; seedM:cpd36304), C11H18NO11P*2, charge 0, SMILES [*]C(=O)OC[C@H](COP(=O)([O-])OC[C@H](CO)OC(=O)[C@@H](C)[NH3+])OC([*])=O

The same reaction in each source database:
- ModelSEED rxn45718: 1-Phosphatidyl-2-O-D-Ala-Glycerol + CPD-19337 = L-1-PHOSPHATIDYL-GLYCEROL + CPD-19330
